MNXR147125: Dolichyl-beta-D-glucosyl-phosphate dolichylphosphohydrolase

Reaction: Dolichyl beta-D-glucosyl phosphate + H2O = dolichyl phosphate + D-glucose
Not balanced or not checked.
Compounds:
- Dolichyl beta-D-glucosyl phosphate (MNXM1103974; seedM:cpd11831)
- H2O (WATER; mnx:WATER), H2O, charge 0, SMILES [H]O[H]
- dolichyl phosphate (MNXM1107957; chebi:16214), C25H45O4P, charge 0, SMILES CC(C)=CCC/C(C)=C/CC/C(C)=C/CC/C(C)=C\CCC(C)CCOP(=O)(O)O
- D-glucose (MNXM1364061; chebi:4167), C6H12O6, charge 0, SMILES OC[C@H]1OC(O)[C@H](O)[C@@H](O)[C@@H]1O
EC numbers: 3.1.4.48 (dolichylphosphate-glucose phosphodiesterase)

The same reaction in each source database:
- ModelSEED rxn05915 (Dolichyl-beta-D-glucosyl-phosphate dolichylphosphohydrolase; R01006): H2O + Dolichyl beta-D-glucosyl phosphate = D-Glucose + H+ + Dolichyl phosphate
- ModelSEED rxn33632 (Dolichyl-beta-D-glucosyl-phosphate dolichylphosphohydrolase; rxn623_r): H2O + Dolichyl beta-D-glucosyl phosphate = D-Glucose + H+ + Dolichyl phosphate
